TTLL8 (Homo sapiens): relations recorded in Comparative Toxicogenomics Database

TTLL8 is affected by aflatoxin B1 [PMID 30157460]; benzo[a]pyrene [PMID 27901495]; benzo[e]pyrene [PMID 30157460]; methapyrilene [PMID 30157460]; valproic acid [PMID 29154799].